TCA cycle (ubiquinol-10)

Organism: Pseudomonas aeruginosa PAO1
Source: PAMDB

Reactions of these enzymes among the pathway's metabolites
1. Succinyl-CoA + Adenosine diphosphate + Phosphate + ADP => Adenosine triphosphate + Coenzyme A + Succinic acid; enzyme: Succinyl-CoA ligase [ADP-forming] subunit beta (sucC)

Proteins
3-isopropylmalate dehydratase large subunit (leuC, PA3121); Isocitrate dehydrogenase [NADP] (icd, PA2623); Succinyl-CoA ligase [ADP-forming] subunit beta (sucC, PA1588)

Metabolites
L-Malic acid; Adenosine diphosphate; Coenzyme A; Phosphate; NADH; D-threo-Isocitric acid; Carbon dioxide; Oxoglutaric acid; Water; NADP; NADPH; Oxalacetic acid; Hydroquinone; Succinic acid; Quinone; Hydrogen Ion; Adenosine triphosphate; cis-Aconitic acid; Citric acid; NAD; Succinyl-CoA; Ubiquinol-10; Fumaric acid; Acetyl-CoA